Eicosanoid metabolism via lipooxygenases (LOX)
Homo sapiens pathway, WikiPathways WP4721
This pathway was inferred from Mus musculus pathway [WP4348_106329.gpml] with a 88.0% conversion rate.
Classified as: lipoxygenase mediated pathway of arachidonic acid metabolism; eicosanoid metabolic pathway

This pathway is inspired by the Lipidmaps>Eicosanoids Pathway expended pathway display [1].
Eicosanoids are a large group of compounds metabolised from arachidonic acid (AA), either via cyclooxygenases (COX) [2], lipooxygenases (LOX)[3], or cytochrome P450 monooxygenases (CYP) [4].
This pathway visualises the second route, via LOX.
Green and orange boxes represent receptors, where the orange colour depicts peroxisome-proliferator activating receptors (PPARs) potentially activated by the eicosanoids.

Steps of the pathway:
- Arachidonic acid leads to HXA3 (catalysed by ALOX12)
- Arachidonic acid leads to 5-HpETE (catalysed by ALOX5)
- Arachidonic acid leads to 8-HpETE (catalysed by ALOX15)
- Arachidonic acid leads to HXB3 (catalysed by ALOX12)
- Arachidonic acid is converted to 5-HETE (catalysed by ALOX5; PMID 18761324)
- Arachidonic acid leads to 15-HpETE (catalysed by ALOX15)
- Arachidonic acid is converted to 15-HETE (catalysed by ALOX15; PMID 18761324)
- Arachidonic acid is converted to 12-HETE (catalysed by ALOX12, ALOX15; PMID 18761324)
- Arachidonic acid leads to 12-HpETE (catalysed by ALOX12)
- Arachidonic acid is converted to LTA4 (catalysed by ALOX5)
- Arachidonic acid is converted to LXA4 (catalysed by ALOX5)
- HXA3 leads to TXA3 (catalysed by HXEH)
- HXA3 stimulates (TRPA1, TRPV1) (PMID 26139350)
- 5-HpETE leads to 5-HETE
- 5-HETE leads to 5-oxoETE (catalysed by 5-HEDH)
- 8-HpETE leads to 8-HETE
- 8-HpETE stimulates (PPARA, PPARD) (PMID 26139350)
- HXB3 stimulates (TRPA1, TRPV1) (PMID 26139350)
- HXB3 leads to TXB3 (catalysed by HXEH)
- 15-HpETE leads to 15-HETE
- 15-HpETE leads to LXA4 (catalysed by ALOX5)
- 15-HpETE stimulates (PPARA, PPARD) (PMID 26139350)
- 15-HETE leads to 8-HpETE (catalysed by ALOX15B; PMID 26139350)
- 15-HETE leads to 15-HpETE (catalysed by (ALOX15B, ALOX15); PMID 26139350)
- 15-HETE leads to 15-oxoETE (catalysed by HPGD)
- 15-HETE leads to 12-HpETE (catalysed by (ALOX15, ALOX12); PMID 26139350)
- 15-HETE leads to 12(R)-HpETE (catalysed by ALOX12; PMID 26139350)
- 15-HETE leads to LXB4 (PMID 26139350)
- 15-HETE leads to (LXA4, 15-epi-LXA4, 15-epi-LXB4, LXB4) (PMID 26139350)
- 15-HETE leads to LTB4 (catalysed by LTA4H; PMID 26139350)
- 15-HETE leads to LTC4 (catalysed by LTC4S; PMID 26139350)
- 12-HpETE leads to 12-HETE
- 12-HpETE stimulates (PPARA, PPARD) (PMID 26139350)
- 12-HETE leads to 12-oxoETE (catalysed by 12-HEDH)
- 12-HETE is converted to 5,12 DiHETE (catalysed by ALOX5; PMID 18761324)
- 12(R)-HpETE stimulates (PPARA, PPARD) (PMID 26139350)
- (LXA4, 15-epi-LXA4, 15-epi-LXB4, LXB4) stimulates FPR2 (PMID 26139350)
- LTB4 stimulates (LTB4R, LTB4R2, PPARA) (PMID 26139350)
- LTB4 leads to 12-oxo-LTB4 (catalysed by (PTGR1, PTGR2))
- LTB4 leads to 20-hydroxy-LTB4 (catalysed by (CYP4A11, CYP4A22, CYP4F12, CYP4F2))
- 20-hydroxy-LTB4 leads to 20-carboxy-LTB4
- 20-carboxy-LTB4 leads to 18-carboxy- dinor-LTB4 (catalysed by (ACOX1, ACOX2, ACOX3, EHHADH, ACAA1))
- LTC4 leads to 11-trans-LTC4
- LTC4 leads to LTD4 (catalysed by (Ggt1, GGT5), GGT; PMID 26139350)
- LTC4 stimulates (CYSLTR1, CYSLTR2) (PMID 26139350)
- LTD4 leads to 11-trans-LTD4
- LTD4 leads to LTE4 (catalysed by (DPEP1, Dpep2), MBD; PMID 26139350)
- LTE4 stimulates (CYSLTR1, CYSLTR2) (PMID 26139350)
- LTE4 leads to 11-trans-LTE4
- LXA4 leads to EXC4 (catalysed by LTC4S)
- LXA4 leads to 15-oxo-LXA4 (catalysed by HPGD)
- EXC4 leads to EXD4 (catalysed by (Ggt1, GGT5))
- EXD4 leads to EXE4 (catalysed by (DPEP1, Dpep2))
- 15-oxo-LXA4 leads to 13,14-dihydro- 15-oxo-LXA4 (catalysed by (PTGR1, PTGR2))
- 15-HETE leads to HXA3 (catalysed by (ALOX15B, ALOX15, ALOX12); PMID 26139350)
- 15-HETE leads to HXB3 (catalysed by (ALOX15B, ALOX15, ALOX12); PMID 26139350)
- 15-HETE is converted to 5,12-diHETE (catalysed by ALOX12; PMID 18761324)
- LTA4 leads to LXB4 (catalysed by ALOX12)
- LTA4 leads to 6-trans-12-epi-delta-LTB4
- LTA4 leads to 6-trans-delta-LTB4
- LTA4 leads to 12-epi-LTB4
- LTA4 leads to LTB4 (catalysed by LTA4H)
- LTA4 leads to LTC4 (catalysed by LTC4S)

Gene products (31): CYP4A11, LTA4H, LTB4R, ALOX15B, ALOX5, ALOX15, HPGD, ALOX12, LTC4S, CYP4A22, CYP4F12, CYP4F2, ACOX1, ACOX2, ACOX3, EHHADH, ACAA1, GGT1, GGT5, DPEP1, DPEP2, PTGR1, PTGR2, LTB4R2, PPARA, CYSLTR1, CYSLTR2, FPR2, PPARD, TRPA1, TRPV1

Small molecules: 5,12 DiHETE, 12(R)-HpETE (LIPID MAPS LMFA03060070), LTA4 (LIPID MAPS LMFA03020023), LXA4, Arachidonic acid (LIPID MAPS LMFA01030001), 15-HpETE (LIPID MAPS LMFA03060014), 15-HETE (LIPID MAPS LMFA03060087), 8-HpETE (LIPID MAPS LMFA03060073), 8-HETE (LIPID MAPS LMFA03060086), 15-oxoETE (LIPID MAPS LMFA03060051), LXA4 (LIPID MAPS LMFA03040001), 12-HpETE (LIPID MAPS LMFA03060013), 12-HETE (LIPID MAPS LMFA03060088), 12-oxoETE (LIPID MAPS LMFA03060019), HXB3 (LIPID MAPS LMFA03090003), HXA3 (LIPID MAPS LMFA03090005), TXA3 (LIPID MAPS LMFA03030005), TXB3 (LIPID MAPS LMFA03030006), LXB4 (LIPID MAPS LMFA03040002), LTB4 (LIPID MAPS LMFA03020001), 12-epi-LTB4 (LIPID MAPS LMFA03020015), 6-trans-12-epi-delta-LTB4 (LIPID MAPS LMFA03020014), 6-trans-delta-LTB4 (LIPID MAPS LMFA03020013), LTC4 (LIPID MAPS LMFA03020003), LTD4 (LIPID MAPS LMFA03020006), LTE4 (LIPID MAPS LMFA03020002), EXC4 (LIPID MAPS LMFA03020031), EXD4 (LIPID MAPS LMFA03020032), EXE4 (LIPID MAPS LMFA03020033), 20-hydroxy-LTB4 (LIPID MAPS LMFA03020018), 20-carboxy-LTB4 (LIPID MAPS LMFA03020016), 18-carboxy- dinor-LTB4 (LIPID MAPS LMFA03020056), 11-trans-LTC4 (LIPID MAPS LMFA03020020), 11-trans-LTD4 (LIPID MAPS LMFA03020021), 11-trans-LTE4 (LIPID MAPS LMFA03020022), 5-HpETE (LIPID MAPS LMFA03060108), 5-HETE (LIPID MAPS LMFA03060084), 5-oxoETE (LIPID MAPS LMFA03060011), 15-oxo-LXA4 (LIPID MAPS LMFA03040009), 13,14-dihydro- 15-oxo-LXA4 (LIPID MAPS LMFA03040008), 12-oxo-LTB4 (LIPID MAPS LMFA03020024), 15-epi-LXA4, 15-epi-LXB4, 5,12-diHETE (LIPID MAPS LMFA03060052)

Notes on components:
- LTB4R: AKA Leukotriene B4 receptor 1[https://en.wikipedia.org/wiki/Leukotriene_B4_receptor_1]
- ALOX15B: Alox15b (also termed 8-lipoxygenase, 8-lox, and 15-lipoxygenase type II) [https://en.wikipedia.org/wiki/Lipoxygenase#Mouse_lipoxygenases]
- 15-HpETE: "Various cell types metabolize arachidonic acid to 15(S)-hydroperoxyeicosatetraenoic acid (15(S)-HpETE). This initial hydroperoxide product is extremely short-lived in cells: if not otherwise metabolized, it is rapidly reduced to 15(S)-HETE." [https://en.wikipedia.org/wiki/15-Hydroxyeicosatetraenoic_acid]
- 15-HETE: "Various cell types metabolize arachidonic acid to 15(S)-hydroperoxyeicosatetraenoic acid (15(S)-HpETE). This initial hydroperoxide product is extremely short-lived in cells: if not otherwise metabolized, it is rapidly reduced to 15(S)-HETE." [https://en.wikipedia.org/wiki/15-Hydroxyeicosatetraenoic_acid]
- 12-HpETE: AKA 12S-HpETE
- LTB4R2: AKA Leukotriene B4 receptor 2, also known as BLT2, BLT2 receptor, and BLTR2 [https://en.wikipedia.org/wiki/Leukotriene_B4_receptor_2]
- PPARA: AKA Peroxisome proliferator-activated receptor alpha
- CYSLTR1: AKA Cysteinyl leukotriene receptor 1, also termed CYSLTR1 [https://en.wikipedia.org/wiki/Cysteinyl_leukotriene_receptor_1]
- CYSLTR2: AKA Cysteinyl leukotriene receptor 2, also termed CYSLTR [https://en.wikipedia.org/wiki/Cysteinyl_leukotriene_receptor_2]
- FPR2: AKA N-formyl peptide receptor 2 (FPR2), because of its interaction with lipoxin A4, FPR2 is also commonly named the ALX/FPR2 or just ALX receptor. [https://en.wikipedia.org/wiki/Formyl_peptide_receptor_2]
- ALOX15: Alox15 (also termed leukocyte-type 12-Lox, 12-Lox-l, and 12/15-Lox) [https://en.wikipedia.org/wiki/Lipoxygenase#Mouse_lipoxygenases]
- PPARD: AKA Peroxisome proliferator-activated receptor beta or delta (PPAR-β or PPAR-δ) [https://en.wikipedia.org/wiki/Peroxisome_proliferator-activated_receptor_delta]
- TRPA1: AKA Transient receptor potential cation channel, subfamily A, member 1, also known as transient receptor potential ankyrin 1 or TRPA1 [https://en.wikipedia.org/wiki/TRPA1]
- TRPV1: AKA The transient receptor potential cation channel subfamily V member 1 (TrpV1), also known as the capsaicin receptor and the vanilloid receptor 1 [https://en.wikipedia.org/wiki/TRPV1]
- ALOX5: AKA Arachidonate 5-lipoxygenase, also known as ALOX5, 5-lipoxygenase, 5-LOX, or 5-LO [https://en.wikipedia.org/wiki/Arachidonate_5-lipoxygenase]
- ALOX15: AKA ALOX15 (also termed arachidonate 15-lipoxygenase, 15-lipoxygenase-1, 15-LO-1, 15-LOX-1) [https://en.wikipedia.org/wiki/ALOX15]
Literature for components:
- LTB4R: PMID 26139350
- LXA4: PMID 26139350
- MBD: PMID 26139350
- ALOX15B: PMID 26139350
- GGT: PMID 26139350
- 15-HETE: PMID 26139350
- 8-HpETE: PMID 26139350
- 12-HETE: PMID 18761324
- LXB4: PMID 26139350
- LTB4: PMID 26139350
- LTC4: PMID 26139350
- LTD4: PMID 26139350
- LTE4: PMID 26139350
- 5-HETE: PMID 18761324
- LTA4H: PMID 26139350
- LTB4R2: PMID 26139350
- PPARA: PMID 26139350
- LTC4S: PMID 26139350
- CYSLTR1: PMID 26139350
- CYSLTR2: PMID 26139350
- 15-epi-LXA4: PMID 26139350
- 15-epi-LXB4: PMID 26139350
- FPR2: PMID 26139350
- ALOX15: PMID 26139350
- ALOX12: PMID 26139350, 18761324
- ALOX12: PMID 26139350
- PPARD: PMID 26139350
- TRPA1: PMID 26139350
- TRPV1: PMID 26139350
- ALOX5: PMID 18761324
- 15-HETE: PMID 18761324
- ALOX15: PMID 18761324
- 5,12-diHETE: PMID 18761324
References:
- Moreno JJ (2009) New aspects of the role of hydroxyeicosatetraenoic acids in cell growth and cancer development. Biochem Pharmacol. PMID 18761324
- Dennis EA et al. (2015) Eicosanoid storm in infection and inflammation. Nat Rev Immunol. PMID 26139350
- Dennis EA et al. (2010) A mouse macrophage lipidome. J Biol Chem. PMID 20923771